Reaction catalysed:
- 3,3',5-triiodo-L-thyronine + 2-oxoglutarate = 3,5,3'-triiodothyropyruvate + L-glutamate
Rhea reactions: 3,3',5-triiodo-L-thyronine + 2-oxoglutarate = 3,5,3'-triiodothyropyruvate + L-glutamate (RHEA:19133)

This is EC 2.6.1.26, thyroid-hormone transaminase.
Other names: 3,5-dinitrotyrosine aminotransferase; thyroid-hormone aminotransferase
Class: Transferases (EC 2.-.-.-) > Transferring nitrogenous groups (EC 2.6.-.-) > Transaminases (EC 2.6.1.-)
Comments:
- Acts on monoiodotyrosine, diiodotyrosine, triiodothyronine, thyroxine and dinitrotyrosine (unlike EC 2.6.1.24, which does not act on dinitrotyrosine).
- Pyruvate or oxaloacetate can act as acceptor.
